microRNA: hsa-miR-548q
Species: Homo sapiens
Database: DIANA-TarBase

Experimentally supported targets (26):
- AP3B1 (adaptor related protein complex 3 subunit beta 1)
- APOL2 (apolipoprotein L2)
- ATF7IP (activating transcription factor 7 interacting protein)
- BAZ2B (bromodomain adjacent to zinc finger domain 2B)
- BBX (BBX high mobility group box domain containing)
- BFAR (bifunctional apoptosis regulator)
- CDK17 (cyclin dependent kinase 17)
- EFR3A (EFR3 homolog A)
- ELL2 (elongation factor for RNA polymerase II 2)
- ENC1 (ectodermal-neural cortex 1)
- GM2A (ganglioside GM2 activator)
- IFIT3 (interferon induced protein with tetratricopeptide repeats 3)
- KHSRP (KH-type splicing regulatory protein)
- MARF1 (meiosis regulator and mRNA stability factor 1)
- MARK2 (microtubule affinity regulating kinase 2)
- MIER3 (MIER family member 3)
- PCGF3 (polycomb group ring finger 3)
- R3HDM1 (R3H domain containing 1)
- RAD23B (RAD23 nucleotide excision repair protein B)
- SP1 (Sp1 transcription factor)
- SRGN (serglycin)
- TET2 (tet methylcytosine dioxygenase 2)
- TNRC6A (trinucleotide repeat containing adaptor 6A)
- UBE2E1 (ubiquitin conjugating enzyme E2 E1)
- UBE3A (ubiquitin protein ligase E3A)
- ZNF451 (zinc finger protein 451)
